RHEA:38811: 1-hexadecanoyl-2-(9Z,12Z-octadecadienoyl)-sn-glycero-3-phosphocholine + N-(acetyl)-sphing-4-enine = 2-(9Z,12Z-octadecadienoyl)-sn-glycero-3-phosphocholine + 1-hexadecanoyl-N-(acetyl)-sphing-4-enine

Left side:
- 1-hexadecanoyl-2-(9Z,12Z-octadecadienoyl)-sn-glycero-3-phosphocholine: CHEBI:73002; formula C42H80NO8P, charge 0; SMILES CCCCC/C=C\C/C=C\CCCCCCCC(=O)O[C@H](COC(=O)CCCCCCCCCCCCCCC)COP(=O)([O-])OCC[N+](C)(C)C
- N-(acetyl)-sphing-4-enine [N-acetylsphingosine]: CHEBI:46979; formula C20H39NO3, charge 0; SMILES CCCCCCCCCCCCC/C=C/[C@@H](O)[C@H](CO)NC(C)=O
Right side:
- 2-(9Z,12Z-octadecadienoyl)-sn-glycero-3-phosphocholine [2-linoleoyl-sn-glycero-3-phosphocholine]: CHEBI:76084; formula C26H50NO7P, charge 0; SMILES CCCCC/C=C\C/C=C\CCCCCCCC(=O)O[C@H](CO)COP(=O)([O-])OCC[N+](C)(C)C
- 1-hexadecanoyl-N-(acetyl)-sphing-4-enine [1-O-palmitoyl-N-acetylsphingosine]: CHEBI:76077; formula C36H69NO4, charge 0; SMILES CCCCCCCCCCCCC/C=C/[C@@H](O)[C@H](COC(=O)CCCCCCCCCCCCCCC)NC(C)=O
Reaction SMILES (left to right): CCCCC/C=C\C/C=C\CCCCCCCC(=O)O[C@H](COC(=O)CCCCCCCCCCCCCCC)COP(=O)([O-])OCC[N+](C)(C)C.CCCCCCCCCCCCC/C=C/[C@@H](O)[C@H](CO)NC(C)=O>>CCCCC/C=C\C/C=C\CCCCCCCC(=O)O[C@H](CO)COP(=O)([O-])OCC[N+](C)(C)C.CCCCCCCCCCCCC/C=C/[C@@H](O)[C@H](COC(=O)CCCCCCCCCCCCCCC)NC(C)=O
Status: approved, chemically balanced.

Enzymes curated in Swiss-Prot (5 proteins, 5 organisms):
- Mus musculus (Mouse): Pla2g15, Lysosomal phospholipase A and acyltransferase (Q8VEB4; physiological direction left-to-right; experimental; PMID:16837646)
- Bos taurus (Bovine): PLA2G15, Lysosomal phospholipase A and acyltransferase (Q8WMP9; physiological direction left-to-right; by similarity)
- Canis lupus familiaris (Dog) (Canis familiaris): PLA2G15, Lysosomal phospholipase A and acyltransferase (Q6XPZ3; physiological direction left-to-right; by similarity)
- Homo sapiens (Human): PLA2G15, Lysosomal phospholipase A and acyltransferase (Q8NCC3; physiological direction left-to-right; by similarity)
- Rattus norvegicus (Rat): Pla2g15, Lysosomal phospholipase A and acyltransferase (Q675A5; physiological direction left-to-right; by similarity)

Literature: PMID:16837646
